Organism: Homo sapiens

Subunits
Bloom syndrome protein (BLM, UniProt P54132), EC 3.6.4.12. Participates in DNA replication and repair. Exhibits a magnesium-dependent ATP-dependent DNA-helicase activity that unwinds single- and double-stranded DNA in a 3'-5' direction. Involved in 5'-end resection of DNA during double-strand break (DSB) repair: unwinds DNA and recruits DNA2 which mediates the cleavage of 5'-ssDNA.
Fanconi anemia group A protein (FANCA, UniProt O15360). DNA repair protein that may operate in a postreplication repair or a cell cycle checkpoint function. May be involved in interstrand DNA cross-link repair and in the maintenance of normal chromosome stability.
Fanconi anemia group C protein (FANCC, UniProt Q00597). DNA repair protein that may operate in a postreplication repair or a cell cycle checkpoint function. May be implicated in interstrand DNA cross-link repair and in the maintenance of normal chromosome stability. Upon IFNG induction, may facilitate STAT1 activation by recruiting STAT1 to IFNGR1.
Fanconi anemia group E protein (FANCE, UniProt Q9HB96). As part of the Fanconi anemia (FA) complex functions in DNA cross-links repair. Required for the nuclear accumulation of FANCC and provides a critical bridge between the FA complex and FANCD2.
Fanconi anemia group F protein (FANCF, UniProt Q9NPI8). DNA repair protein that may operate in a postreplication repair or a cell cycle checkpoint function. May be implicated in interstrand DNA cross-link repair and in the maintenance of normal chromosome stability (By similarity).
Fanconi anemia group G protein (FANCG, UniProt O15287). DNA repair protein that may operate in a postreplication repair or a cell cycle checkpoint function. May be implicated in interstrand DNA cross-link repair and in the maintenance of normal chromosome stability. Candidate tumor suppressor gene.
E3 ubiquitin-protein ligase FANCL (FANCL, UniProt Q9NW38), EC 6.3.2.-. Ubiquitin ligase protein that mediates ubiquitination of FANCD2, a key step in the DNA damage pathway. May be required for proper primordial germ cell proliferation in the embryonic stage, whereas it is probably not needed for spermatogonial proliferation after birth
Replication protein A 70 kDa DNA-binding subunit (RPA1, UniProt P27694). As part of the heterotrimeric replication protein A complex (RPA/RP-A), binds and stabilizes single-stranded DNA intermediates, that form during DNA replication or upon DNA stress. It prevents their reannealing and in parallel, recruits and activates different proteins and complexes involved in DNA metabolism. Thereby, it plays an essential role both in DNA replication and the cellular response to DNA damage (PubMed:9430682). In the cellular response to DNA damage, the RPA complex controls DNA repair and DNA damage checkpoint activation. Through recruitment of ATRIP activates the ATR kinase a master regulator of the DNA damage response (PubMed:24332808). It is required for the recruitment of the DNA double-strand break repair factors RAD51 and RAD52 to chromatin in response to DNA damage (PubMed:17765923). Also recruits to sites of DNA damage proteins like XPA and XPG that are involved in nucleotide excision repair and is required for this mechanism of DNA repair (PubMed:7697716). Plays also a role in base excision repair (BER) probably through interaction with UNG (PubMed:9765279). Through RFWD3 may activate CHEK1 and play a role in replication checkpoint control. Also recruits SMARCAL1/HARP, which is involved in replication fork restart, to sites of DNA damage. May also play a role in telomere maintenance (PubMed:17959650). As part of the alternative replication protein A complex, aRPA, binds single-stranded DNA and probably plays a role in DNA repair. Compared to the RPA2-containing, canonical RPA complex, may not support chromosomal DNA replication and cell cycle progression through S-phase. The aRPA may not promote efficient priming by DNA polymerase alpha but could support DNA synthesis by polymerase delta in presence of PCNA and replication factor C (RFC), the dual incision/excision reaction of nucleotide excision repair and RAD51-dependent strand exchange (PubMed:19996105).
Replication protein A 32 kDa subunit (RPA2, UniProt P15927). As part of the heterotrimeric replication protein A complex (RPA/RP-A), binds and stabilizes single-stranded DNA intermediates, that form during DNA replication or upon DNA stress. It prevents their reannealing and in parallel, recruits and activates different proteins and complexes involved in DNA metabolism. Thereby, it plays an essential role both in DNA replication and the cellular response to DNA damage. In the cellular response to DNA damage, the RPA complex controls DNA repair and DNA damage checkpoint activation. Through recruitment of ATRIP activates the ATR kinase a master regulator of the DNA damage response. It is required for the recruitment of the DNA double-strand break repair factors RAD51 and RAD52 to chromatin in response to DNA damage. Also recruits to sites of DNA damage proteins like XPA and XPG that are involved in nucleotide excision repair and is required for this mechanism of DNA repair. Plays also a role in base excision repair (BER) probably through interaction with UNG. Through RFWD3 may activate CHEK1 and play a role in replication checkpoint control. Also recruits SMARCAL1/HARP, which is involved in replication fork restart, to sites of DNA damage. May also play a role in telomere maintenance.
Replication protein A 14 kDa subunit (RPA3, UniProt P35244). As part of the heterotrimeric replication protein A complex (RPA/RP-A), binds and stabilizes single-stranded DNA intermediates that form during DNA replication or upon DNA stress. It prevents their reannealing and in parallel, recruits and activates different proteins and complexes involved in DNA metabolism. Thereby, it plays an essential role both in DNA replication and the cellular response to DNA damage (PubMed:9430682). In the cellular response to DNA damage, the RPA complex controls DNA repair and DNA damage checkpoint activation. Through recruitment of ATRIP activates the ATR kinase a master regulator of the DNA damage response (PubMed:24332808). It is required for the recruitment of the DNA double-strand break repair factors RAD51 and RAD52 to chromatin, in response to DNA damage. Also recruits to sites of DNA damage proteins like XPA and XPG that are involved in nucleotide excision repair and is required for this mechanism of DNA repair (PubMed:7697716). Plays also a role in base excision repair (BER), probably through interaction with UNG (PubMed:9765279). Through RFWD3 may activate CHEK1 and play a role in replication checkpoint control. Also recruits SMARCAL1/HARP, which is involved in replication fork restart, to sites of DNA damage. May also play a role in telomere maintenance. RPA3 has its own single-stranded DNA-binding activity and may be responsible for polarity of the binding of the complex to DNA (PubMed:19010961). As part of the alternative replication protein A complex, aRPA, binds single-stranded DNA and probably plays a role in DNA repair. Compared to the RPA2-containing, canonical RPA complex, may not support chromosomal DNA replication and cell cycle progression through S-phase. The aRPA may not promote efficient priming by DNA polymerase alpha but could support DNA synthesis by polymerase delta in presence of PCNA and replication factor C (RFC), the dual incision/excision reaction of nucleotide excision repair and RAD51-dependent strand exchange (PubMed:19996105).
DNA topoisomerase 3-alpha (TOP3A, UniProt Q13472), EC 5.99.1.2. Releases the supercoiling and torsional tension of DNA introduced during the DNA replication and transcription by transiently cleaving and rejoining one strand of the DNA duplex. Introduces a single-strand break via transesterification at a target site in duplex DNA. The scissile phosphodiester is attacked by the catalytic tyrosine of the enzyme, resulting in the formation of a DNA-(5'-phosphotyrosyl)-enzyme intermediate and the expulsion of a 3'-OH DNA strand. The free DNA strand then undergoes passage around the unbroken strand thus removing DNA supercoils. Finally, in the religation step, the DNA 3'-OH attacks the covalent intermediate to expel the active-site tyrosine and restore the DNA phosphodiester backbone. Essential component of the RMI complex, a complex that plays an important role in the processing of homologous recombination intermediates to limit DNA crossover formation in cells. Has DNA decatenation activity.

Enzyme or complex: BRAFT complex 2